MNXR203958: reaction in the MetaNetX namespace

Reaction: 3-S-hydroxy-pravastatin + NADP(+) + H2O = pravastatin + O2 + NADPH
Not balanced or not checked.
Compounds:
- 3-S-hydroxy-pravastatin (MNXM1581188; vmhM:3hpvs), C23H35NaO8, charge 0, SMILES CC(O)C(C)C(=O)OC1CC(O)C=C2C=CC(C)C(CCC(O)CC(O)CC(=O)[O-])C21.[Na+]
- NADP(+) (MNXM5; chebi:58349), C21H25N7O17P3, charge -3, SMILES NC(=O)C1=CC=C[N+]([C@@H]2O[C@H](COP(=O)([O-])OP(=O)([O-])OC[C@H]3O[C@@H](N4C=NC5=C4N=CN=C5N)[C@H](OP(=O)([O-])[O-])[C@@H]3O)[C@@H](O)[C@H]2O)=C1
- H2O (WATER; mnx:WATER), H2O, charge 0, SMILES [H]O[H]
- pravastatin (MNXM680760; chebi:63660), C23H35O7, charge -1, SMILES CC[C@H](C)C(=O)O[C@H]1C[C@H](O)C=C2C=C[C@H](C)[C@H](CC[C@@H](O)C[C@@H](O)CC(=O)[O-])[C@H]21
- O2 (MNXM735438; chebi:15379), O2, charge 0, SMILES O=O
- NADPH (MNXM738702; chebi:57783), C21H26N7O17P3, charge -4, SMILES NC(=O)C1=CN([C@@H]2O[C@H](COP(=O)([O-])OP(=O)([O-])OC[C@H]3O[C@@H](N4C=NC5=C4N=CN=C5N)[C@H](OP(=O)([O-])[O-])[C@@H]3O)[C@@H](O)[C@H]2O)C=CC1

The same reaction in each source database:
- VMH 3HPVShc: O2 + h + Nicotinamide adenine dinucleotide phosphate - reduced + pravastatin => Water + Nicotinamide adenine dinucleotide phosphate + 3-S-hydroxy-pravastatin
